Organism: Escherichia coli K-12 MG1655
General function: translational elongation
Specific function: Associates with the EF-Tu.GDP complex and induces the exchange of GDP to GTP. It remains bound to the aminoacyl-tRNA.EF-Tu.GTP complex up to the GTP hydrolysis stage on the ribosome.

## Gene Ontology
Function: cytoplasm; guanyl-nucleotide exchange factor activity; membrane; positive regulation of GTPase activity; translation elongation factor activity; translational elongation; zinc ion binding

Protein: Elongation factor Ts (tsf, b0170, UniProt P0A6P1)